Targeting NFKB mediated cell signaling pathway and inflammatory mediators by 1,2-diazole in A549 cells in vitro
Targeting NF-κB mediated cell signaling pathway and inflammatory mediators by 1,2-diazole in A549 cells in vitro. Venugopal Vinod Prabhu, et al. Biotechnol Rep (Amst). 2021 Mar;29:e00594. PMC7868824, F45

Figure.

Text mining of the figure suggests these Homo sapiens genes: CDH1, EGFR, TLR4
